Type: protein
Organism: Homo sapiens

Targets:
[this protein] up-regulates Membrane_blebbing (phenotype) (indirect). PMID 23401537
[this protein] down-regulates Adipogenesis (phenotype) (indirect). PMID 16415042
[this protein] up-regulates the activity of SUN2 by relocalization. PMID 16380439

Regulator: LMNA
Identifier: P02545
Protein name: Prelamin-A/C